A pathway curated in 4 organisms.

Members:
- Alcohol oxidase 1 (EC 1.1.3.13), 2 proteins: a primary alcohol + O2 = an aldehyde + H2O2
- Alcohol oxidase 2 (EC 1.1.3.13), 2 proteins: a primary alcohol + O2 = an aldehyde + H2O2
- Alcohol oxidase (EC 1.1.3.13), 2 proteins: a primary alcohol + O2 = an aldehyde + H2O2

Pathway: methane degradation (energy metabolism).
